Pathway: L-homocysteine biosynthesis
Organism: Myxococcus xanthus (strain DK1622)

Class: Amino-acid biosynthesis

Sub-pathway: L-homocysteine from S-adenosyl-L-homocysteine
Step 1 of 1: Adenosylhomocysteinase, gene ahcY (MXAN_6516), UniProt Q1CY84, EC 3.13.2.1
  S-adenosyl-L-homocysteine + H2O = L-homocysteine + adenosine [RHEA:21708]
  Cofactors: NAD(+)
  Location: Cytoplasm
  Function: May play a key role in the regulation of the intracellular concentration of adenosylhomocysteine.
  Evidence for the pathway: by sequence model
